A human gene variant entry

[Variations]
  mutations; OmimVar: 300017

[Networks]
  Integrin signaling (nt06548)

[Diseases]
  Periventricular nodular heterotopia (H00270)
  FG syndrome (H00894)
  Chronic idiopathic intestinal pseudo-obstruction (H01276)
  Terminal osseous dysplasia (H02229)
  X-linked cardiac valvular dysplasia (H02230)

This variant is FLNA mutation.
KEGG variant 2316v1, Homo sapiens
Type: Loss of function
Gene: FLNA  filamin A

[References]
  Unger S et al. Filamin A mutation is one cause of FG syndrome. Am J Med Genet A 143A:1876-9 (2007) doi:10.1002/ajmg.a.31751
  Moro F et al. Familial periventricular heterotopia: missense and distal truncating mutations of the FLN1 gene. Neurology 58:916-21 (2002) doi:10.1212/wnl.58.6.916
  Gargiulo A et al. Filamin A is mutated in X-linked chronic idiopathic intestinal pseudo-obstruction with central nervous system involvement. Am J Hum Genet 80:751-8 (2007) doi:10.1086/513321
  Kyndt F et al. Mutations in the gene encoding filamin A as a cause for familial cardiac valvular dystrophy. Circulation 115:40-9 (2007) doi:10.1161/CIRCULATIONAHA.106.622621
  Sun Y et al. Terminal osseous dysplasia is caused by a single recurrent mutation in the FLNA gene. Am J Hum Genet 87:146-53 (2010) doi:10.1016/j.ajhg.2010.06.008
